monolignol glucosides biosynthesis (MetaCyc pathway; reactions matched in BKMS-react)

1. UDP-glucose + sinapyl alcohol = UDP + syringin
   enzyme: coniferyl-alcohol glucosyltransferase (EC 2.4.1.111) [Arabidopsis thaliana UGT72E2, UGT72E3]
   note: natural substrates
   ids: KEGG R03605; MetaCyc RXN-90; SABIO-RK 3388; BRENDA BS321979
2. UDP-glucose + coniferyl aldehyde = UDP + coniferaldehyde-4-O-beta-D-glucopyranoside
   enzyme:  (EC 2.4.1); coniferyl-alcohol glucosyltransferase (EC 2.4.1.111) [Arabidopsis thaliana UGT72E2, UGT72E3]
   note: natural substrates
   ids: MetaCyc RXN-91; SABIO-RK 10856; BRENDA BS321980
3. UDP-glucose + sinapaldehyde = UDP + sinapaldehyde-4-O-beta-D-glucopyranoside
   enzyme:  (EC 2.4.1); coniferyl-alcohol glucosyltransferase (EC 2.4.1.111) [Arabidopsis thaliana UGT72E2, UGT72E3]
   note: natural substrates
   ids: MetaCyc RXN-92; BRENDA BS321981
4. UDP-alpha-D-glucose + dihydroconiferyl alcohol = H+ + dihydroconiferyl alcohol glucoside + UDP
   enzyme:  (EC 2.4.1)
   note: natural substrates
   ids: MetaCyc RXN-95
Gene names in square brackets are Swiss-Prot proteins with that EC number.